Biosynthesis of lapcin in uncultured bacterium

Organism: uncultured bacterium (NCBI taxon 77133)
Biosynthetic class: NRPS, Type I
Locus: MZ165589.1, positions 1-49405
Annotation: completeness unknown, quality questionable.

Compounds
- lapcin: C64H77N11O15S2, 1303.5042 Da; class Linear; SMILES CCCCCCCCCCCC(O)CC(N[C@@H](C)C(N[C@@H](CO)C(N[C@@H](C)C(NC1=CC=C(C2=NC(C3=NC(C(N[C@H](C(NC4=CC=C(C(NC5=C(OC(C)C)C(O)=C(C(NC6=CC=C(C(O)=O)C=C6)=O)C=C5)=O)C=C4)=O)CC(N)=O)=O)=CS3)=CS2)C=C1)=O)=O)=O)=O; bioactivity: anticancer at 16.8 picomolar, DNA-interfering at 2.17 nanomolar

Genes, in cluster order
- UHJ79941.1 (278 aa, + strand): pentapeptide repeat protein. predicted role: other
- UHJ79942.1 (860 aa, - strand): non-ribosomal peptide synthetase. predicted role: biosynthetic; domain order AMP-binding - PCP
- UHJ79943.1 (625 aa, - strand): radical SAM protein. predicted role: other
- UHJ79944.1 (392 aa, - strand): benzoyl-coA 2,3-epoxidase
- UHJ79945.1 (159 aa, - strand): DUF1579 domain-containing protein
- UHJ79946.1 (318 aa, + strand): alpha/beta hydrolase. predicted role: biosynthetic, additional; domains Abhydrolase_6
- UHJ79947.1 (345 aa, + strand): methyltransferase domain-containing protein. predicted role: biosynthetic, additional; domain order oMT
- UHJ79948.1 (1970 aa, + strand): non-ribosomal peptide synthetase. predicted role: biosynthetic; domain order AMP-binding - PCP - Condensation_LCL - AMP-binding - PCP - Thioesterase
- UHJ79949.1 (396 aa, + strand): flavin-dependent dehydrogenase. predicted role: biosynthetic, additional
- UHJ79950.1 (266 aa, - strand): thioesterase. predicted role: biosynthetic, additional; domain order Thioesterase
- UHJ79951.1 (5436 aa, + strand): non-ribosomal peptide synthetase. predicted role: biosynthetic; domain order Condensation_LCL - AMP-binding - PCP - Heterocyclization - AMP-binding - PCP - Heterocyclization - AMP-binding - PCP - Condensation_LCL - AMP-binding - PCP - Condensation_LCL - AMP-binding
- UHJ79952.1 (698 aa, + strand): non-ribosomal peptide synthetase. predicted role: biosynthetic; domain order PCP - Condensation_LCL
- UHJ79953.1 (3154 aa, + strand): non-ribosomal peptide synthetase. predicted role: biosynthetic; domain order Condensation_Starter - AMP-binding - PCP - Condensation_LCL - AMP-binding - PCP - Condensation_LCL - AMP-binding - PCP
- UHJ79954.1 (67 aa, - strand): MbtH family NRPS accessory protein. predicted role: biosynthetic, additional
- UHJ79955.1 (298 aa, - strand): branched-chain amino acid aminotransferase. domain order Aminotran_4
- UHJ79956.1 (730 aa, - strand): aminodeoxychorismate synthase component I. predicted role: biosynthetic, additional

Assembly line
Modules named Unk have no recorded position, so they may be out of order or listed twice.
Module Unk01 on UHJ79948.1 (NRPS type1): adenylation selecting 4-amino-2-hydroxy-3-isopropoxybenzoic acid [Sequence-based prediction [PMID 35149673]]
Module Unk02 on UHJ79948.1 (NRPS type1): adenylation selecting para-aminobenzoic acid [Sequence-based prediction [PMID 35149673]]
Module Unk03 on UHJ79951.1 (NRPS type1): adenylation selecting para-aminobenzoic acid [Sequence-based prediction [PMID 35149673]]
Module Unk04 on UHJ79951.1 (NRPS type1): adenylation selecting cysteine [Sequence-based prediction [PMID 35149673]]
Module Unk05 on UHJ79951.1 (NRPS type1): adenylation selecting cysteine [Sequence-based prediction [PMID 35149673]]
Module Unk06 on UHJ79951.1 (NRPS type1): adenylation selecting asparagine [Sequence-based prediction [PMID 35149673]]
Module Unk07 on UHJ79951.1 (NRPS type1): adenylation selecting para-aminobenzoic acid [Sequence-based prediction [PMID 35149673]]
Module Unk08 on UHJ79953.1 (NRPS type1): adenylation selecting alanine [Sequence-based prediction [PMID 35149673]]
Module Unk09 on UHJ79953.1 (NRPS type1): adenylation selecting serine [Sequence-based prediction [PMID 35149673]]
Module Unk10 on UHJ79953.1 (NRPS type1): adenylation selecting alanine [Sequence-based prediction [PMID 35149673]]

References: PMID 35149673